One subsystem of papla-GEM, a genome-scale metabolic model of Papiliotrema laurentii: 355 reactions and 219 genes (part 1 of 2).

1. 2-deoxy-D-arabino-heptulosonate 7-phosphate synthetase, EC 2.5.1.54
   D-erythrose 4-phosphate + H2O + phosphoenolpyruvate → 7-phospho-2-dehydro-3-deoxy-D-arabino-heptonic acid + phosphate  (mitochondrion)
   Genes: PAPLA_02669 or PAPLA_06302
   Rhea 14717; KEGG R01826; MetaNetX MNXR97218

2. 2-oxo-4-methyl-3-carboxypentanoate decarboxylation, EC 2.6.1.42
   (2S)-2-isopropyl-3-oxosuccinate + H+ → 4-methyl-2-oxopentanoate + CO2  (mitochondrion)
   Genes: PAPLA_03250
   Rhea 25078; KEGG R01652; MetaNetX MNXR102180

3. leucine transaminase, EC 2.6.1.42
   2-oxoglutarate + L-leucine ⇌ 4-methyl-2-oxopentanoate + L-glutamate  (mitochondrion)
   Genes: PAPLA_03250
   Rhea 18321; KEGG R01090; MetaNetX MNXR96229

4. acteylornithine transaminase, EC 2.6.1.11
   2-acetamido-5-oxopentanoate + L-glutamate → 2-oxoglutarate + N(2)-acetyl-L-ornithine  (mitochondrion)
   Genes: PAPLA_05430
   Rhea 18049; KEGG R02283; MetaNetX MNXR95388

5. isoleucine transaminase, EC 2.6.1.42
   2-oxoglutarate + L-isoleucine ⇌ (S)-3-methyl-2-oxopentanoate + L-glutamate  (mitochondrion)
   Genes: PAPLA_03250
   Rhea 24801; KEGG R02199; MetaNetX MNXR96228

6. aspartate transaminase, EC 2.6.1.1
   L-glutamate + oxaloacetate → 2-oxoglutarate + L-aspartate  (mitochondrion)
   Genes: PAPLA_05055 or PAPLA_05474 or PAPLA_05606
   Rhea 21824; KEGG R00355; MetaNetX MNXR96079

7. L-erythro-4-hydroxyglutamate:2-oxoglutarate aminotransferase, EC 2.6.1.1
   2-oxoglutarate + erythro-4-hydroxy-L-glutamic acid → 4-hydroxy-2-oxoglutarate + L-glutamate  (mitochondrion)
   Genes: PAPLA_05055 or PAPLA_05474 or PAPLA_05606
   MetaNetX MNXR97908

8. glutamyl-tRNA synthetase, EC 6.1.1.17
   ATP + L-glutamate + tRNA(Glu) → AMP + diphosphate + Glu-tRNA(Glu)  (mitochondrion)
   Genes: PAPLA_02138
   KEGG R05578; MetaNetX MNXR100295

9. N-acteylglutamate synthase, EC 2.3.1.1, 2.3.1.35
   acetyl-CoA + L-glutamate → CoA + H+ + N-acetyl-L-glutamate  (mitochondrion)
   Genes: PAPLA_03121
   Rhea 24292; KEGG R00259; MetaNetX MNXR95259

10. acetylglutamate kinase, EC 1.2.1.38, 2.7.2.8
   ATP + N-acetyl-L-glutamate → ADP + N-acetyl-L-gamma-glutamyl phosphate  (mitochondrion)
   Genes: PAPLA_05810
   Rhea 14629; KEGG R02649; MetaNetX MNXR95256

11. N-acetyl-g-glutamyl-phosphate reductase, EC 1.2.1.38, 2.7.2.8
   H+ + N-acetyl-L-gamma-glutamyl phosphate + NADPH → 2-acetamido-5-oxopentanoate + NADP(+) + phosphate  (mitochondrion)
   Genes: PAPLA_05810
   Rhea 21588; KEGG R03443; MetaNetX MNXR95530

12. aldehyde dehydrogenase (acetylaldehyde, NADP), EC 1.2.1.5
   acetaldehyde + H2O + NADP(+) → acetate + 2 H+ + NADPH  (mitochondrion)
   Genes: PAPLA_00036 or PAPLA_01760 or PAPLA_02435 or PAPLA_03515 or PAPLA_04152 or PAPLA_04722 or PAPLA_05667
   Rhea 25298; KEGG R00711; MetaNetX MNXR95750

13. acetyl-CoA synthetase, EC 6.2.1.1
   acetate + ATP + CoA → acetyl-CoA + AMP + diphosphate  (mitochondrion)
   Genes: PAPLA_05332
   Rhea 23176; KEGG R00235; MetaNetX MNXR95413

14. 2-isopropylmalate synthase, EC 2.3.3.13
   3-methyl-2-oxobutanoate + acetyl-CoA + H2O → 2-isopropylmalate + CoA + H+  (mitochondrion)
   Genes: PAPLA_01848
   Rhea 21524; KEGG R01213; MetaNetX MNXR100879;MNXR132738

15. acetyl-CoA C-acetyltransferase, EC 2.3.1.9
   2 acetyl-CoA → acetoacetyl-CoA + CoA  (mitochondrion)
   Genes: PAPLA_00899 or PAPLA_01492 or PAPLA_01644
   Rhea 21036; KEGG R00238; MetaNetX MNXR95194

16. hydroxymethylglutaryl CoA synthase, EC 2.3.3.10
   acetoacetyl-CoA + acetyl-CoA + H2O → 3-hydroxy-3-methylglutaryl-CoA + CoA + H+  (mitochondrion)
   Genes: PAPLA_04117
   Rhea 10188; KEGG R01978; MetaNetX MNXR100660;MNXR107257

17. acetyl-Coa carboxylase, EC 6.3.4.14, 6.4.1.2
   acetyl-CoA + ATP + bicarbonate → ADP + H+ + malonyl-CoA + phosphate  (mitochondrion)
   Genes: PAPLA_05972
   Rhea 11308; KEGG R00742; MetaNetX MNXR95219

18. citrate synthase, EC 2.3.3.1
   acetyl-CoA + H2O + oxaloacetate → citrate + CoA + H+  (mitochondrion)
   Genes: PAPLA_04605
   Rhea 16845; KEGG R00351; MetaNetX MNXR96920

19. citrate to cis-aconitate(3-), EC 4.2.1.3
   citrate ⇌ cis-aconitate + H2O  (mitochondrion)
   Genes: PAPLA_03150 or PAPLA_05623
   Rhea 10228; KEGG R01325; MetaNetX MNXR95386

20. cis-aconitate(3-) to isocitrate, EC 4.2.1.3
   cis-aconitate + H2O ⇌ isocitrate  (mitochondrion)
   Genes: PAPLA_03150 or PAPLA_05623
   Rhea 22144; KEGG R01900; MetaNetX MNXR95387;MNXR115664

21. isocitrate dehydrogenase (NAD+), EC 1.1.1.41
   isocitrate + NAD → 2-oxoglutarate + CO2 + NADH  (mitochondrion)
   Genes: PAPLA_01285 or PAPLA_01506 or PAPLA_03179
   Rhea 23632; KEGG R00709; MetaNetX MNXR100782;MNXR115984

22. oxoglutarate dehydrogenase (lipoamide), EC 1.2.4.2, 1.8.1.4, 2.3.1.61
   2-oxoglutarate + H+ + lipoamide → CO2 + S(8)-succinyldihydrolipoamide  (mitochondrion)
   Genes: (PAPLA_03685 and PAPLA_02484 and PAPLA_01932) or PAPLA_03721
   MetaNetX MNXR95657

23. oxoglutarate dehydrogenase (dihydrolipoamide S-succinyltransferase), EC 1.2.4.2, 1.8.1.4, 2.3.1.61
   CoA + S(8)-succinyldihydrolipoamide → dihydrolipoamide + succinyl-CoA  (mitochondrion)
   Genes: (PAPLA_03685 and PAPLA_02484 and PAPLA_01932) or PAPLA_03721
   MetaNetX MNXR95656

24. glycine-cleavage complex (lipoamide), EC 1.2.4.2, 1.4.4.2, 1.8.1.4, 2.1.2.10, 2.3.1.61
   dihydrolipoamide + NAD → H+ + lipoamide + NADH  (mitochondrion)
   Genes: (PAPLA_03685 and PAPLA_02484 and PAPLA_01932) or PAPLA_03721 or (PAPLA_03685 and PAPLA_02484 and PAPLA_01932) or PAPLA_03721 or PAPLA_01932 or PAPLA_03721
   Rhea 33059; KEGG R01698; MetaNetX MNXR100066

25. 5-aminolevulinate synthase, EC 2.3.1.37
   H+ + L-glycine + succinyl-CoA → 5-aminolevulinate + CO2 + CoA  (mitochondrion)
   Genes: PAPLA_03969
   Rhea 12921; KEGG R00830; MetaNetX MNXR95695

26. succinate-CoA ligase (ADP-forming), EC 6.2.1.5
   ADP + phosphate + succinyl-CoA → ATP + CoA + succinate  (mitochondrion)
   Genes: PAPLA_05311 and PAPLA_00410
   Rhea 17661; KEGG R00405; MetaNetX MNXR104635

27. succinate dehydrogenase (ubiquinone-6), EC 1.3.5.1
   succinate + ubiquinone-6 ⇌ fumarate + ubiquinol-6  (mitochondrion)
   Genes: PAPLA_03645 and PAPLA_01100 and PAPLA_04500 and PAPLA_04984
   MetaNetX MNXR104627

28. fumarase, EC 4.2.1.2
   fumarate + H2O ⇌ (S)-malate  (mitochondrion)
   Genes: PAPLA_00459
   Rhea 12460; KEGG R01082; MetaNetX MNXR99705

29. malate dehydrogenase, EC 1.1.1.37
   (S)-malate + NAD ⇌ H+ + NADH + oxaloacetate  (mitochondrion)
   Genes: PAPLA_04948 or PAPLA_04982
   Rhea 21432; KEGG R00342; MetaNetX MNXR101439

30. 2-methylcitrate synthase, EC 2.3.3.1
   H2O + oxaloacetate + propionyl-CoA → 2-methylcitrate + CoA + H+  (mitochondrion)
   Genes: PAPLA_04605
   KEGG R00931; MetaNetX MNXR138584

31. valine transaminase, mitochondiral, EC 2.6.1.42
   2-oxoglutarate + L-valine ⇌ 3-methyl-2-oxobutanoate + L-glutamate  (mitochondrion)
   Genes: PAPLA_03250
   Rhea 24813; KEGG R01214; MetaNetX MNXR96230

32. 3-methyl-2-oxobutanoate hydroxymethyltransferase, EC 2.1.2.11
   3-methyl-2-oxobutanoate + 5,10-methylenetetrahydrofolate + H2O → 2-dehydropantoate + THF  (mitochondrion)
   Genes: PAPLA_01102
   Rhea 11824; MetaNetX MNXR101702

33. glycine hydroxymethyltransferase, EC 2.1.2.1
   L-serine + THF ⇌ 5,10-methylenetetrahydrofolate + H2O + L-glycine  (mitochondrion)
   Genes: PAPLA_01106
   Rhea 15481; MetaNetX MNXR100142;MNXR124474

34. ornithine transacetylase, EC 2.3.1.1, 2.3.1.35
   L-glutamate + N(2)-acetyl-L-ornithine → N-acetyl-L-glutamate + ornithine  (mitochondrion)
   Genes: PAPLA_03121
   Rhea 15349; KEGG R02282; MetaNetX MNXR102221

35. isocitrate dehydrogenase, EC 1.1.1.42
   isocitrate + NADP(+) → 2-oxoglutarate + CO2 + NADPH  (mitochondrion)
   Genes: PAPLA_03860
   Rhea 19629; KEGG R00267; MetaNetX MNXR100781;MNXR115983

36. aldehyde dehydrogenase (indole-3-acetaldehyde, NADP), EC 1.2.1.5
   H2O + indol-3-ylacetaldehyde + NADP(+) → 2 H+ + indole-3-acetate + NADPH  (mitochondrion)
   Genes: PAPLA_00036 or PAPLA_01760 or PAPLA_02435 or PAPLA_03515 or PAPLA_04152 or PAPLA_04722 or PAPLA_05667
   MetaNetX MNXR95746

37. 3-isopropylmalate dehydratase, EC 4.2.1.33
   (2R,3S)-3-isopropylmalate ⇌ 2-isopropylmaleic acid + H2O  (cytoplasm)
   Genes: PAPLA_04400
   Rhea 10676; KEGG R04001; MetaNetX MNXR100827;MNXR141683

38. 2-isopropylmalate hydratase, EC 4.2.1.33
   2-isopropylmaleic acid + H2O ⇌ 2-isopropylmalate  (cytoplasm)
   Genes: PAPLA_04400
   Rhea 16293; KEGG R03968; MetaNetX MNXR100826;MNXR132709

39. 4-hydroxy-L-threonine synthase, EC 4.2.3.1
   4-(phosphonooxy)-L-threonine + H2O → 4-hydroxy-L-threonine + phosphate  (cytoplasm)
   Genes: PAPLA_03659
   Rhea 30659; KEGG R05086; MetaNetX MNXR95024

40. 6-phosphogluconolactonase, EC 3.1.1.31
   6-O-phosphono-D-glucono-1,5-lactone + H2O → 6-phospho-D-gluconate + H+  (cytoplasm)
   Genes: PAPLA_00199 or PAPLA_03078
   Rhea 12556; KEGG R02035; MetaNetX MNXR102539

41. phosphogluconate dehydrogenase, EC 1.1.1.44
   6-phospho-D-gluconate + NADP(+) → CO2 + D-ribulose 5-phosphate + NADPH  (cytoplasm)
   Genes: PAPLA_02151
   Rhea 10116; KEGG R01528; MetaNetX MNXR100389

42. 3,4-dihydroxy-2-butanone-4-phosphate synthase, EC 4.1.99.12
   D-ribulose 5-phosphate → 2-hydroxy-3-oxobutyl phosphate + formate + H+  (cytoplasm)
   Genes: PAPLA_05155
   KEGG R07281; MetaNetX MNXR97178

43. riboflavin synthase, EC 2.5.1.78
   2-hydroxy-3-oxobutyl phosphate + 5-amino-6-(D-ribitylamino)uracil → 6,7-dimethyl-8-(1-D-ribityl)lumazine + 2 H2O + phosphate  (cytoplasm)
   Genes: PAPLA_05801
   KEGG R04457; MetaNetX MNXR97501

44. riboflavin synthase, EC 2.5.1.9
   2 6,7-dimethyl-8-(1-D-ribityl)lumazine → 5-amino-6-(D-ribitylamino)uracil + riboflavin  (cytoplasm)
   Genes: PAPLA_00955
   Rhea 20772; KEGG R00066; MetaNetX MNXR103430

45. ribose-5-phosphate isomerase, EC 5.3.1.6
   D-ribulose 5-phosphate ⇌ ribose-5-phosphate  (cytoplasm)
   Genes: PAPLA_02672
   KEGG R01056; MetaNetX MNXR104084;MNXR106809

46. phosphoribosylpyrophosphate synthetase, EC 2.7.6.1
   ATP + ribose-5-phosphate → AMP + H+ + PRPP  (cytoplasm)
   Genes: PAPLA_00298 or PAPLA_00871
   KEGG R01049; MetaNetX MNXR103215;MNXR106802

47. anthranilate phosphoribosyltransferase, EC 2.4.2.18
   anthranilate + PRPP → diphosphate + N-(5-phospho-beta-D-ribosyl)anthranilate  (cytoplasm)
   Genes: PAPLA_05600
   Rhea 11768; KEGG R01073; MetaNetX MNXR95842

48. phosphoribosylanthranilate isomerase, EC 5.3.1.24
   N-(5-phospho-beta-D-ribosyl)anthranilate → 1-(2-carboxyphenylamino)-1-deoxy-D-ribulose 5-phosphate  (cytoplasm)
   Genes: PAPLA_04177
   Rhea 21540; KEGG R03509; MetaNetX MNXR103156

49. indole-3-glycerol-phosphate synthase, EC 4.1.1.48, 4.1.3.27
   1-(2-carboxyphenylamino)-1-deoxy-D-ribulose 5-phosphate + H+ → 1-C-(indol-3-yl)glycerol 3-phosphate + CO2 + H2O  (cytoplasm)
   Genes: PAPLA_04177
   Rhea 23476; KEGG R03508; MetaNetX MNXR100814

50. tryptophan synthase (indoleglycerol phosphate), EC 4.2.1.20
   1-C-(indol-3-yl)glycerol 3-phosphate + L-serine → glyceraldehyde 3-phosphate + H2O + L-tryptophan  (cytoplasm)
   Genes: PAPLA_02081 or PAPLA_05391
   Rhea 10532; KEGG R02722; MetaNetX MNXR104343;MNXR132685

51. fructose-bisphosphate aldolase, EC 4.1.2.13
   D-fructose 1,6-bisphosphate ⇌ dihydroxyacetone phosphate + glyceraldehyde 3-phosphate  (cytoplasm)
   Genes: PAPLA_03603
   Rhea 14729; KEGG R01068; MetaNetX MNXR99459;MNXR124532

52. D-fructose 1-phosphate D-glyceraldehyde-3-phosphate-lyase, EC 4.1.2.13
   D-fructose 1-phosphate ⇌ D-glyceraldehyde + dihydroxyacetone phosphate  (cytoplasm)
   Genes: PAPLA_03603
   Rhea 30851; KEGG R02568; MetaNetX MNXR99460

53. glycerol-3-phosphate dehydrogenase (NAD), EC 1.1.1.8
   dihydroxyacetone phosphate + H+ + NADH → glycerol 3-phosphate + NAD  (cytoplasm)
   Genes: PAPLA_02776 or PAPLA_04610
   Rhea 11092; KEGG R00842; MetaNetX MNXR99876

54. sedoheptulose 1,7-bisphosphate D-glyceraldehyde-3-phosphate-lyase, EC 4.1.2.13
   sedoheptulose 1,7-bisphosphate ⇌ D-erythrose 4-phosphate + dihydroxyacetone phosphate  (cytoplasm)
   Genes: PAPLA_03603
   Rhea 30167; KEGG R01829; MetaNetX MNXR99461

55. 3-deoxy-D-arabino-heptulosonate 7-phosphate synthetase, EC 2.5.1.54
   D-erythrose 4-phosphate + H2O + phosphoenolpyruvate → 7-phospho-2-dehydro-3-deoxy-D-arabino-heptonic acid + phosphate  (cytoplasm)
   Genes: PAPLA_02669 or PAPLA_06302
   Rhea 14717; KEGG R01826; MetaNetX MNXR97218

56. 3-dehydroquinate synthase, EC 1.1.1.25, 2.5.1.19, 2.7.1.71, 4.2.1.10, 4.2.3.4
   7-phospho-2-dehydro-3-deoxy-D-arabino-heptonic acid → 3-dehydroquinate + phosphate  (cytoplasm)
   Genes: PAPLA_03734
   Rhea 21968; KEGG R03083; MetaNetX MNXR97447

57. 3-dehydroquinate dehydratase, EC 1.1.1.25, 2.5.1.19, 2.7.1.71, 4.2.1.10, 4.2.3.4
   3-dehydroquinate → 3-dehydroshikimate + H2O  (cytoplasm)
   Genes: PAPLA_03734
   Rhea 21096; KEGG R03084; MetaNetX MNXR97449;MNXR125552

58. shikimate dehydrogenase, EC 1.1.1.25, 2.5.1.19, 2.7.1.71, 4.2.1.10, 4.2.3.4
   3-dehydroshikimate + H+ + NADPH → NADP(+) + shikimate  (cytoplasm)
   Genes: PAPLA_03734
   Rhea 17737; KEGG R02413; MetaNetX MNXR104378

59. aldehyde dehydrogenase (acetaldehyde, NADP), EC 1.2.1.4
   acetaldehyde + H2O + NADP(+) → acetate + 2 H+ + NADPH  (cytoplasm)
   Genes: PAPLA_01760 or PAPLA_02435 or PAPLA_03515 or PAPLA_04152 or PAPLA_04722 or PAPLA_05667
   Rhea 25298; KEGG R00711; MetaNetX MNXR95750

60. acetyl-CoA synthetase, EC 6.2.1.1
   acetate + ATP + CoA → acetyl-CoA + AMP + diphosphate  (cytoplasm)
   Genes: PAPLA_05332
   Rhea 23176; KEGG R00235; MetaNetX MNXR95413

61. 2-isopropylmalate synthase, EC 2.3.3.13
   3-methyl-2-oxobutanoate + acetyl-CoA + H2O → 2-isopropylmalate + CoA + H+  (cytoplasm)
   Genes: PAPLA_01848
   Rhea 21524; KEGG R01213; MetaNetX MNXR100879;MNXR132738

62. acetyl-CoA C-acetyltransferase, EC 2.3.1.9
   2 acetyl-CoA → acetoacetyl-CoA + CoA  (cytoplasm)
   Genes: PAPLA_00899 or PAPLA_01492 or PAPLA_01644
   Rhea 21036; KEGG R00238; MetaNetX MNXR95194

63. hydroxymethylglutaryl CoA synthase, EC 2.3.3.10
   acetoacetyl-CoA + acetyl-CoA + H2O → 3-hydroxy-3-methylglutaryl-CoA + CoA + H+  (cytoplasm)
   Genes: PAPLA_04117
   Rhea 10188; KEGG R01978; MetaNetX MNXR100660;MNXR107257

64. hydroxymethylglutaryl CoA reductase, EC 1.1.1.34
   3-hydroxy-3-methylglutaryl-CoA + 2 H+ + 2 NADPH → (R)-mevalonate + CoA + 2 NADP(+)  (cytoplasm)
   Genes: PAPLA_02600
   Rhea 15989; KEGG R02082; MetaNetX MNXR100659;MNXR107304;MNXR141048

65. mevalonate kinase (atp), EC 2.7.1.36
   (R)-mevalonate + ATP → (R)-5-phosphomevalonic acid + ADP + H+  (cytoplasm)
   Genes: PAPLA_02274
   Rhea 17065; KEGG R02245; MetaNetX MNXR101495;MNXR141925

66. phosphomevalonate kinase, EC 2.7.4.2
   (R)-5-phosphomevalonic acid + ATP → (R)-5-diphosphomevalonic acid + ADP  (cytoplasm)
   Genes: PAPLA_05617
   Rhea 16341; KEGG R03245; MetaNetX MNXR103043

67. mevalonate pyrophoshate decarboxylase, EC 4.1.1.33
   (R)-5-diphosphomevalonic acid + ATP → ADP + CO2 + isopentenyl diphosphate + phosphate  (cytoplasm)
   Genes: PAPLA_02939
   Rhea 23732; KEGG R01121; MetaNetX MNXR97776

68. dimethylallyltranstransferase, EC 2.5.1.1, 2.5.1.10
   isopentenyl diphosphate + prenyl diphosphate(3-) → diphosphate + geranyl diphosphate  (cytoplasm)
   Genes: PAPLA_00114
   Rhea 22408; KEGG R01658; MetaNetX MNXR97512

69. geranyltranstransferase, EC 2.5.1.1, 2.5.1.10
   geranyl diphosphate + isopentenyl diphosphate → farnesyl diphosphate + diphosphate  (cytoplasm)
   Genes: PAPLA_00114
   Rhea 19361; KEGG R02003; MetaNetX MNXR99634

70. farnesyltranstransferase, EC 2.5.1.-, 2.5.1.1, 2.5.1.10, 2.5.1.29
   farnesyl diphosphate + isopentenyl diphosphate → geranylgeranyl diphosphate + diphosphate  (cytoplasm)
   Genes: PAPLA_03565
   Rhea 17653; KEGG R02061; MetaNetX MNXR99650

71. squalene synthase, EC 2.5.1.21
   2 farnesyl diphosphate + H+ + NADPH → 2 diphosphate + NADP(+) + squalene  (cytoplasm)
   Genes: PAPLA_00739
   Rhea 32295; KEGG R06223; MetaNetX MNXR104529

72. aldehyde dehydrogenase (indole-3-acetaldehyde, NADP), EC 1.2.1.4
   H2O + indol-3-ylacetaldehyde + NADP(+) → 2 H+ + indole-3-acetate + NADPH  (cytoplasm)
   Genes: PAPLA_01760 or PAPLA_02435 or PAPLA_03515 or PAPLA_04152 or PAPLA_04722 or PAPLA_05667
   MetaNetX MNXR95746

73. isocitrate dehydrogenase (NADP), EC 1.1.1.42
   isocitrate + NADP(+) → 2-oxoglutarate + CO2 + NADPH  (cytoplasm)
   Genes: PAPLA_03860
   Rhea 19629; KEGG R00267; MetaNetX MNXR100781;MNXR115983

74. 2-aminoadipate transaminase, EC 2.6.1.39, 2.6.1.57, 2.6.1.7
   2-oxoadipic acid + L-glutamate ⇌ 2-oxoglutarate + L-2-aminoadipate  (cytoplasm)
   Genes: PAPLA_04670
   Rhea 12601; KEGG R01939; MetaNetX MNXR95160

75. aspartate transaminase, EC 2.6.1.1
   2-oxoglutarate + L-aspartate ⇌ L-glutamate + oxaloacetate  (cytoplasm)
   Genes: PAPLA_05474 or PAPLA_05606
   Rhea 21824; KEGG R00355; MetaNetX MNXR96079

76. glutamyl-tRNA synthetase, EC 6.1.1.17
   ATP + L-glutamate + tRNA(Glu) → AMP + diphosphate + Glu-tRNA(Glu)  (cytoplasm)
   Genes: PAPLA_05865
   KEGG R05578; MetaNetX MNXR100295

77. histidinol-phosphate transaminase, EC 2.6.1.9
   3-(imidazol-4-yl)-2-oxopropyl dihydrogen phosphate + L-glutamate → 2-oxoglutarate + L-histidinol phosphate  (cytoplasm)
   Genes: PAPLA_03759
   Rhea 23744; KEGG R03243; MetaNetX MNXR95852

78. glutamate synthase (NADH2), EC 1.4.1.14
   2-oxoglutarate + H+ + L-glutamine + NADH → 2 L-glutamate + NAD  (cytoplasm)
   Genes: PAPLA_01292
   Rhea 13753; KEGG R00093; MetaNetX MNXR100289

79. isoleucine transaminase, EC 2.6.1.42
   2-oxoglutarate + L-isoleucine ⇌ (S)-3-methyl-2-oxopentanoate + L-glutamate  (cytoplasm)
   Genes: PAPLA_03250
   Rhea 24801; KEGG R02199; MetaNetX MNXR96228

80. 3-methyl-2-oxopentanoate decarboxylase, EC 4.1.1.-, 4.1.1.1, 4.1.1.43, 4.1.1.74
   (S)-3-methyl-2-oxopentanoate + H+ → 2-methylbutanal + CO2  (cytoplasm)
   Genes: PAPLA_01152
   Rhea 21108; KEGG R03894; MetaNetX MNXR94925

81. aldehyde dehydrogenase (2-methylbutanol, NAD), EC 1.1.1.-, 1.1.1.1, 1.1.1.284
   2-methylbutanal + H+ + NADH → 2-methylbutanol + NAD  (cytoplasm)
   Genes: PAPLA_02635 or PAPLA_04110
   MetaNetX MNXR95716

82. aldehyde dehydrogenase (2-methylbutanol, NADP), EC 1.1.1.-, 1.1.1.2
   2-methylbutanal + H+ + NADPH → 2-methylbutanol + NADP(+)  (cytoplasm)
   Genes: PAPLA_00744 or PAPLA_01202 or PAPLA_01225 or PAPLA_02343 or PAPLA_02850 or PAPLA_03365 or PAPLA_03428 or PAPLA_03526 or PAPLA_03552 or PAPLA_04010 or PAPLA_04694 or PAPLA_04731 or PAPLA_06040
   MetaNetX MNXR95717

83. prephenate dehydrogenase (NADP), EC 1.3.1.13
   NADP(+) + prephenate → 3-(4-hydroxyphenyl)pyruvate + CO2 + NADPH  (cytoplasm)
   Genes: PAPLA_02571
   Rhea 21640; KEGG R01730; MetaNetX MNXR103122

84. tyrosine transaminase, EC 2.6.1.39, 2.6.1.57
   3-(4-hydroxyphenyl)pyruvate + L-glutamate ⇌ 2-oxoglutarate + L-tyrosine  (cytoplasm)
   Genes: PAPLA_03757
   Rhea 15093; KEGG R00734; MetaNetX MNXR105000

85. L-erythro-4-hydroxyglutamate:2-oxoglutarate aminotransferase, EC 2.6.1.1
   2-oxoglutarate + erythro-4-hydroxy-L-glutamic acid → 4-hydroxy-2-oxoglutarate + L-glutamate  (cytoplasm)
   Genes: PAPLA_05474 or PAPLA_05606
   MetaNetX MNXR97908

86. leucine transaminase, EC 2.6.1.42
   2-oxoglutarate + L-leucine ⇌ 4-methyl-2-oxopentanoate + L-glutamate  (cytoplasm)
   Genes: PAPLA_03250
   Rhea 18321; KEGG R01090; MetaNetX MNXR96229

87. 4-methyl-2-oxopentanoate decarboxylase, EC 4.1.1.-
   4-methyl-2-oxopentanoate + H+ → 3-methylbutanal + CO2  (cytoplasm)
   Genes: PAPLA_01152
   MetaNetX MNXR137950

88. aldehyde dehydrogenase (isoamyl alcohol, NAD), EC 1.1.1.-, 1.1.1.1, 1.1.1.284
   3-methylbutanal + H+ + NADH → isoamylol + NAD  (cytoplasm)
   Genes: PAPLA_02635 or PAPLA_04110
   Rhea 18529; KEGG R05685; MetaNetX MNXR138038

89. aldehyde dehydrogenase (isoamyl alcohol, NADP), EC 1.1.1.2
   3-methylbutanal + H+ + NADPH → isoamylol + NADP(+)  (cytoplasm)
   Genes: PAPLA_00744 or PAPLA_01225 or PAPLA_02850 or PAPLA_03428
   Rhea 18525; KEGG R05686; MetaNetX MNXR138039

90. phenylalanine transaminase, EC 2.6.1.39, 2.6.1.57
   2-oxoglutarate + L-phenylalanine ⇌ keto-phenylpyruvate + L-glutamate  (cytoplasm)
   Genes: PAPLA_03757
   Rhea 25152; MetaNetX MNXR126234

91. phenylalanine transaminase, EC 2.6.1.57, 2.6.1.7
   L-phenylalanine + pyruvate ⇌ keto-phenylpyruvate + L-alanine  (cytoplasm)
   Genes: PAPLA_03757
   Rhea 13053; MetaNetX MNXR125716

92. tryptophan transaminase, EC 2.6.1.57, 2.6.1.7
   keto-phenylpyruvate + L-tryptophan → indole-3-pyruvate + L-phenylalanine  (cytoplasm)
   Genes: PAPLA_03757
   Rhea 13741; MetaNetX MNXR125745

93. indole-3-pyruvate decarboxylase, EC 4.1.1.-, 4.1.1.1, 4.1.1.43, 4.1.1.74
   H+ + indole-3-pyruvate → CO2 + indol-3-ylacetaldehyde  (cytoplasm)
   Genes: PAPLA_01152
   Rhea 18017; KEGG R01974; MetaNetX MNXR100837

94. aldehyde dehydrogenase (tryptophol, NAD), EC 1.1.1.-, 1.1.1.1, 1.1.1.284
   H+ + indol-3-ylacetaldehyde + NADH → NAD + tryptophol  (cytoplasm)
   Genes: PAPLA_02635 or PAPLA_04110
   Rhea 14873; KEGG R02679; MetaNetX MNXR95724

95. alanine glyoxylate aminotransferase, EC 2.6.1.44
   glyoxylate + L-alanine → L-glycine + pyruvate  (cytoplasm)
   Genes: PAPLA_04226
   Rhea 24248; KEGG R00369; MetaNetX MNXR95618

96. glycine hydroxymethyltransferase, EC 2.1.2.1
   L-serine + THF ⇌ 5,10-methylenetetrahydrofolate + H2O + L-glycine  (cytoplasm)
   Genes: PAPLA_01106
   Rhea 15481; MetaNetX MNXR100142;MNXR124474

97. phosphoribosylglycinamidine synthetase, EC 6.3.3.1, 6.3.4.13
   5-phosphoribosylamine + ATP + L-glycine → 5-phospho-ribosyl-glycineamide + ADP + H+ + phosphate  (cytoplasm)
   Genes: PAPLA_03248
   KEGG R04144; MetaNetX MNXR103139

98. glycinamide ribotide transformylase, EC 2.1.2.2
   10-formyl-THF + 5-phospho-ribosyl-glycineamide → 5'-phosphoribosyl-N-formylglycineamide + H+ + THF  (cytoplasm)

99. 5'-phosphoribosylformyl glycinamidine synthetase, EC 6.3.5.3
   5'-phosphoribosyl-N-formylglycineamide + ATP + H2O + L-glutamine → 5'-phosphoribosyl-N-formylglycineamidine + ADP + H+ + L-glutamate + phosphate  (cytoplasm)
   Genes: PAPLA_06146
   KEGG R04463; MetaNetX MNXR139278

100. phopshoribosylaminoimidazole synthetase, EC 6.3.3.1, 6.3.4.13
   5'-phosphoribosyl-N-formylglycineamidine + ATP → 5'-phosphoribosyl-5-aminoimidazole + ADP + 2 H+ + phosphate  (cytoplasm)
   Genes: PAPLA_03248
   KEGG R04208; MetaNetX MNXR139261

101. phosphoribosylaminoimidazole-carboxylase, EC 4.1.1.21
   5'-phosphoribosyl-5-aminoimidazole + ATP + CO2 + H2O → ADP + H+ + phosphate + phosphoribosyl-carboxy-aminoimidazole  (cytoplasm)
   Genes: PAPLA_04906
   MetaNetX MNXR95643;MNXR136160

102. phosphoribosyl amino imidazolesuccinocarbozamide synthetase, EC 6.3.2.6
   ATP + L-aspartate + phosphoribosyl-carboxy-aminoimidazole → 5'-phosphoribosyl-4-(N-succinocarboxamide)-5-aminoimidazole + ADP + H+ + phosphate  (cytoplasm)
   Genes: PAPLA_04574
   Rhea 22628; KEGG R04591; MetaNetX MNXR108987

103. adenylosuccinate lyase (AICAR), EC 4.3.2.2
   5'-phosphoribosyl-4-(N-succinocarboxamide)-5-aminoimidazole → AICAR + fumarate  (cytoplasm)
   Genes: PAPLA_04947
   Rhea 23920; KEGG R04559; MetaNetX MNXR108966

104. phosphoribosylaminoimidazolecarboxamide formyltransferase, EC 2.1.2.3, 3.5.4.10
   10-formyl-THF + AICAR ⇌ phosphoribosyl-formamido-carboxamide + THF  (cytoplasm)
   Genes: PAPLA_05237
   Rhea 22192; MetaNetX MNXR95639

105. inosine monophosphate cyclohydrolase, EC 2.1.2.3, 3.5.4.10
   phosphoribosyl-formamido-carboxamide ⇌ H2O + IMP  (cytoplasm)
   Genes: PAPLA_05237
   Rhea 18445; KEGG R01127; MetaNetX MNXR100783

106. IMP dehydrogenase, EC 1.1.1.205
   H2O + IMP + NAD → H+ + NADH + xanthosine-5-phosphate  (cytoplasm)
   Genes: PAPLA_01534
   Rhea 11708; MetaNetX MNXR100830

107. adenylosuccinate lyase, EC 4.3.2.2
   adenylo-succinate ⇌ AMP + fumarate  (cytoplasm)
   Genes: PAPLA_04947
   Rhea 16853; KEGG R01083; MetaNetX MNXR95493;MNXR140008

108. argininosuccinate lyase, EC 4.3.2.1
   (N(omega)-L-arginino)succinic acid ⇌ fumarate + L-arginine  (cytoplasm)
   Genes: PAPLA_01011
   Rhea 24020; KEGG R01086; MetaNetX MNXR95948;MNXR138059

109. fumarase, cytoplasmic, EC 4.2.1.2
   fumarate + H2O ⇌ (S)-malate  (cytoplasm)
   Genes: PAPLA_00459
   Rhea 12460; KEGG R01082; MetaNetX MNXR99705

110. malate dehydrogenase, cytoplasmic, EC 1.1.1.37
   (S)-malate + NAD ⇌ H+ + NADH + oxaloacetate  (cytoplasm)
   Genes: PAPLA_04948 or PAPLA_04982
   Rhea 21432; KEGG R00342; MetaNetX MNXR101439

111. phosphoenolpyruvate carboxykinase, EC 4.1.1.49
   ATP + oxaloacetate → ADP + CO2 + phosphoenolpyruvate  (cytoplasm)
   Genes: PAPLA_06248
   Rhea 18617; KEGG R00341; MetaNetX MNXR103099

112. 3-phosphoshikimate 1-carboxyvinyltransferase, EC 1.1.1.25, 2.5.1.19, 2.7.1.71, 4.2.1.10, 4.2.3.4
   3-phosphoshikimic acid + phosphoenolpyruvate → 5-O-(1-carboxyvinyl)-3-phosphoshikimic acid + phosphate  (cytoplasm)
   Genes: PAPLA_03734
   Rhea 21256; KEGG R03460; MetaNetX MNXR103226

113. chorismate synthase, EC 4.2.3.5
   5-O-(1-carboxyvinyl)-3-phosphoshikimic acid → chorismate + phosphate  (cytoplasm)
   Genes: PAPLA_01890
   Rhea 21020; KEGG R01714; MetaNetX MNXR96709

114. anthranilate synthase, EC 4.1.3.27
   chorismate + L-glutamine → anthranilate + H+ + L-glutamate + pyruvate  (cytoplasm)
   Genes: PAPLA_05708 and PAPLA_04177
   Rhea 21732; KEGG R00986; MetaNetX MNXR95843

115. saccharopine dehydrogenase (NADP, L-glutamate forming), EC 1.5.1.10
   H+ + L-allysine + L-glutamate + NADPH → H2O + L-saccharopine + NADP(+)  (cytoplasm)
   Genes: PAPLA_00423 or PAPLA_04405
   Rhea 10020; KEGG R02315; MetaNetX MNXR104236

116. saccharopine dehydrogenase (NAD, L-lysine forming), EC 1.5.1.7
   H2O + L-saccharopine + NAD → 2-oxoglutarate + H+ + L-lysine + NADH  (cytoplasm)
   Genes: PAPLA_02935
   Rhea 12440; KEGG R00715; MetaNetX MNXR104237

117. ornithine transaminase, EC 2.6.1.13
   2-oxoglutarate + ornithine → L-glutamate + L-glutamic 5-semialdehyde  (cytoplasm)
   Genes: PAPLA_04295
   Rhea 25160; KEGG R00667; MetaNetX MNXR102220

118. valine transaminase, EC 2.6.1.42
   2-oxoglutarate + L-valine ⇌ 3-methyl-2-oxobutanoate + L-glutamate  (cytoplasm)
   Genes: PAPLA_03250
   Rhea 24813; KEGG R01214; MetaNetX MNXR96230

119. 3-methyl-2-oxobutanoate decarboxylase, EC 4.1.1.-, 4.1.1.1, 4.1.1.43, 4.1.1.74
   3-methyl-2-oxobutanoate + H+ → CO2 + isobutyraldehyde  (cytoplasm)
   Genes: PAPLA_01152
   MetaNetX MNXR94922

120. aldehyde dehydrogenase (isobutyl alcohol, NAD), EC 1.1.1.-, 1.1.1.1, 1.1.1.284
   H+ + isobutyraldehyde + NADH → isobutanol + NAD  (cytoplasm)
   Genes: PAPLA_02635 or PAPLA_04110
   MetaNetX MNXR95718

121. aldehyde dehydrogenase (isobutyl alcohol, NADP), EC 1.1.1.2
   H+ + isobutyraldehyde + NADPH → isobutanol + NADP(+)  (cytoplasm)
   Genes: PAPLA_00744 or PAPLA_01225 or PAPLA_02850 or PAPLA_03428
   MetaNetX MNXR95719

122. tryptophan transaminase, EC 2.6.1.39, 2.6.1.57
   2-oxoglutarate + L-tryptophan → indole-3-pyruvate + L-glutamate  (cytoplasm)
   Genes: PAPLA_03757
   Rhea 14093; KEGG R00684; MetaNetX MNXR104947

123. pyruvate decarboxylase, EC 4.1.1.-, 4.1.1.1, 4.1.1.43, 4.1.1.74
   H+ + pyruvate → acetaldehyde + CO2  (cytoplasm)
   Genes: PAPLA_01152
   Rhea 45484; KEGG R00224; MetaNetX MNXR103379

124. acetaldehyde condensation, EC 4.1.1.-, 4.1.1.1, 4.1.1.43, 4.1.1.74
   2 acetaldehyde → (R)-acetoin  (cytoplasm)
   Genes: PAPLA_01152
   MetaNetX MNXR95211;MNXR123640

125. pyruvate decarboxylase (acetoin-forming), EC 4.1.1.-, 4.1.1.1, 4.1.1.43, 4.1.1.74
   acetaldehyde + H+ + pyruvate → (R)-acetoin + CO2  (cytoplasm)
   Genes: PAPLA_01152
   MetaNetX MNXR103380;MNXR123129

126. alcohol dehydrogenase, (acetaldehyde to ethanol), EC 1.1.1.1
   acetaldehyde + H+ + NADH → ethanol + NAD  (cytoplasm)
   Genes: PAPLA_02635
   Rhea 25290; KEGG R00754; MetaNetX MNXR95725

127. alcohol dehydrogenase (ethanol to acetaldehyde), EC 1.1.1.1
   ethanol + NAD → acetaldehyde + H+ + NADH  (cytoplasm)
   Genes: PAPLA_02635
   Rhea 25290; KEGG R00754; MetaNetX MNXR95725

128. acetaldehyde dehydrogenase, EC 1.2.1.3
   acetaldehyde + H2O + NAD → acetate + H+ + NADH  (cytoplasm)
   Genes: PAPLA_00036 or PAPLA_01760 or PAPLA_02435 or PAPLA_03515 or PAPLA_04152 or PAPLA_04722 or PAPLA_05667
   Rhea 25294; KEGG R00710; MetaNetX MNXR95749

129. tyrosine transaminase, EC 2.6.1.57, 2.6.1.7
   3-(4-hydroxyphenyl)pyruvate + L-alanine ⇌ L-tyrosine + pyruvate  (cytoplasm)
   Genes: PAPLA_03757
   KEGG R09254; MetaNetX MNXR112689

130. chorismate mutase, EC 5.4.99.5
   chorismate → prephenate  (cytoplasm)

131. prephenate dehydratase, EC 4.2.1.51
   H+ + prephenate → CO2 + H2O + keto-phenylpyruvate  (cytoplasm)
   Genes: PAPLA_05269

132. pyruvate kinase, EC 2.7.1.40
   ADP + H+ + phosphoenolpyruvate → ATP + pyruvate  (cytoplasm)
   Genes: PAPLA_05564
   Rhea 18157; KEGG R00200; MetaNetX MNXR103371

133. enolase, EC 4.2.1.11
   2-phospho-D-glyceric acid ⇌ H2O + phosphoenolpyruvate  (cytoplasm)

134. arginase, EC 3.5.3.1
   H2O + L-arginine → ornithine + urea  (cytoplasm)
   Genes: PAPLA_00420
   Rhea 20569; KEGG R00551; MetaNetX MNXR95945

135. ornithine carbamoyltransferase, EC 2.1.3.3
   carbamoyl phosphate + ornithine → H+ + L-citrulline + phosphate  (cytoplasm)
   Genes: PAPLA_01021
   Rhea 19513; KEGG R01398; MetaNetX MNXR102137;MNXR141874

136. argininosuccinate synthase, EC 6.3.4.5
   ATP + L-aspartate + L-citrulline ⇌ (N(omega)-L-arginino)succinic acid + AMP + diphosphate + H+  (cytoplasm)
   Genes: PAPLA_02542
   Rhea 10932; KEGG R01954; MetaNetX MNXR95949;MNXR138060;MNXR141914

137. ornithine decarboxylase, EC 4.1.1.17
   H+ + ornithine → CO2 + putrescine  (cytoplasm)
   Genes: PAPLA_03730
   Rhea 22964; KEGG R00670; MetaNetX MNXR102209

138. histidinol-phosphatase, EC 3.1.3.15
   H2O + L-histidinol phosphate → L-histidinol + phosphate  (cytoplasm)
   Genes: PAPLA_03001
   Rhea 14465; KEGG R03013; MetaNetX MNXR100642

139. histidinol dehydrogenase, EC 1.1.1.23, 3.5.4.19, 3.6.1.31
   H2O + L-histidinol + 2 NAD → 3 H+ + L-histidine + 2 NADH  (cytoplasm)
   Genes: PAPLA_02913
   Rhea 20641; KEGG R01158; MetaNetX MNXR100587

140. L-aminoadipate-semialdehyde dehydrogenase (NADPH), EC 1.2.1.31, 1.2.1.95, 2.7.8.7
   ATP + H+ + L-2-aminoadipate + NADPH → AMP + diphosphate + L-allysine + NADP(+)  (cytoplasm)
   Genes: PAPLA_01987 and PAPLA_05007

141. isopentenyl-diphosphate D-isomerase, EC 5.3.3.2
   isopentenyl diphosphate ⇌ prenyl diphosphate(3-)  (cytoplasm)
   Genes: PAPLA_04351
   Rhea 23284; KEGG R01123; MetaNetX MNXR100796

142. mevalonate kinase (ctp), EC 2.7.1.36
   (R)-mevalonate + CTP → (R)-5-phosphomevalonic acid + CDP + H+  (cytoplasm)
   Genes: PAPLA_02274
   MetaNetX MNXR101496;MNXR142353

143. nucleoside diphosphate kinase, EC 2.7.4.6
   ATP + CDP → ADP + CTP  (cytoplasm)
   Genes: PAPLA_01099 or PAPLA_04870

144. mevalonate kinase (gtp), EC 2.7.1.36
   (R)-mevalonate + GTP → (R)-5-phosphomevalonic acid + GDP + H+  (cytoplasm)
   Genes: PAPLA_02274
   MetaNetX MNXR101497;MNXR142352

145. mevalonate kinase (UTP), EC 2.7.1.36
   (R)-mevalonate + UTP → (R)-5-phosphomevalonic acid + H+ + UDP  (cytoplasm)
   Genes: PAPLA_02274
   MetaNetX MNXR101498;MNXR142351

146. acetyl-CoA carboxylase, reaction, EC 6.3.4.14
   acetyl-CoA + ATP + bicarbonate → ADP + H+ + malonyl-CoA + phosphate  (cytoplasm)
   Genes: PAPLA_00589 and PAPLA_05972
   Rhea 11308; KEGG R00742; MetaNetX MNXR95219

147. shikimate kinase, EC 1.1.1.25, 2.5.1.19, 2.7.1.71, 4.2.1.10, 4.2.3.4
   ATP + shikimate → 3-phosphoshikimic acid + ADP + H+  (cytoplasm)
   Genes: PAPLA_03734
   Rhea 13121; KEGG R02412; MetaNetX MNXR104379

148. transaldolase, EC 2.2.1.2
   glyceraldehyde 3-phosphate + sedoheptulose 7-phosphate ⇌ D-erythrose 4-phosphate + D-fructose 6-phosphate  (cytoplasm)
   Genes: PAPLA_02567
   Rhea 17053; KEGG R01827; MetaNetX MNXR104715

149. transketolase 2, EC 2.2.1.1
   D-erythrose 4-phosphate + D-xylulose 5-phosphate ⇌ D-fructose 6-phosphate + glyceraldehyde 3-phosphate  (cytoplasm)
   Genes: PAPLA_01204 or PAPLA_02392 or PAPLA_05246
   Rhea 27626; KEGG R01830; MetaNetX MNXR104869

150. glucose-6-phosphate isomerase, EC 5.3.1.9
   D-glucose 6-phosphate ⇌ D-fructose 6-phosphate  (cytoplasm)
   Genes: PAPLA_03864
   MetaNetX MNXR102535

151. mannose-6-phosphate isomerase, EC 5.3.1.8
   D-mannose 6-phosphate ⇌ D-fructose 6-phosphate  (cytoplasm)
   Genes: PAPLA_05632
   Rhea 12356; KEGG R01819; MetaNetX MNXR101382;MNXR106679;MNXR138637

152. phosphofructokinase, EC 2.7.1.11
   ATP + D-fructose 6-phosphate → ADP + D-fructose 1,6-bisphosphate + H+  (cytoplasm)
   Genes: PAPLA_01164
   Rhea 16109; MetaNetX MNXR102507

153. fructose-bisphosphatase, EC 3.1.3.11
   D-fructose 1,6-bisphosphate + H2O → D-fructose 6-phosphate + phosphate  (cytoplasm)
   Genes: PAPLA_04632
   Rhea 11064; MetaNetX MNXR99465

154. glyceraldehyde-3-phosphate dehydrogenase, EC 1.2.1.12
   glyceraldehyde 3-phosphate + NAD + phosphate ⇌ 1,3-bisphospho-D-glycerate + H+ + NADH  (cytoplasm)
   Genes: PAPLA_01396
   Rhea 10300; KEGG R01061; MetaNetX MNXR100040

155. diphosphoglyceromutase, EC 5.4.2.11
   1,3-bisphospho-D-glycerate ⇌ 2,3-bisphospho-D-glyceric acid + H+  (cytoplasm)

156. phosphoglycerate kinase, EC 2.7.2.3
   1,3-bisphospho-D-glycerate + ADP ⇌ 3-phosphonato-D-glycerate(3-) + ATP  (cytoplasm)

157. phosphoglycerate mutase, EC 5.4.2.11
   3-phosphonato-D-glycerate(3-) ⇌ 2-phospho-D-glyceric acid  (cytoplasm)
   Genes: PAPLA_02614

158. transketolase 1, EC 2.2.1.1
   D-xylulose 5-phosphate + ribose-5-phosphate ⇌ glyceraldehyde 3-phosphate + sedoheptulose 7-phosphate  (cytoplasm)
   Genes: PAPLA_01204 or PAPLA_02392 or PAPLA_05246
   KEGG R01641; MetaNetX MNXR104868;MNXR107105

159. triose-phosphate isomerase, EC 5.3.1.1
   dihydroxyacetone phosphate ⇌ glyceraldehyde 3-phosphate  (cytoplasm)
   Genes: PAPLA_00094
   Rhea 18585; KEGG R01015; MetaNetX MNXR104918

160. phosphofructokinase (s7p), EC 2.7.1.11
   ATP + sedoheptulose 7-phosphate → ADP + H+ + sedoheptulose 1,7-bisphosphate  (cytoplasm)
   Genes: PAPLA_01164
   Rhea 31443; KEGG R01843; MetaNetX MNXR102510

161. sedoheptulose bisphosphatase, EC 3.1.3.37
   sedoheptulose 1,7-bisphosphate → phosphate + sedoheptulose 7-phosphate  (cytoplasm)
   Genes: PAPLA_05868
   Rhea 17461; KEGG R01845; MetaNetX MNXR104279

162. ATP phosphoribosyltransferase, EC 2.4.2.17
   ATP + PRPP → 5-phosphoribosyl-ATP + diphosphate  (cytoplasm)
   Genes: PAPLA_02470
   Rhea 18473; KEGG R01071; MetaNetX MNXR96132;MNXR139023

163. phosphoribosyl-ATP pyrophosphatase, EC 1.1.1.23, 3.5.4.19, 3.6.1.31
   5-phosphoribosyl-ATP + H2O → 1-(5-phosphoribosyl)-5'-AMP + diphosphate + H+  (cytoplasm)
   Genes: PAPLA_02913
   Rhea 22828; KEGG R04035; MetaNetX MNXR103155;MNXR139237

164. phosphoribosyl-AMP cyclohydrolase, EC 1.1.1.23, 3.5.4.19, 3.6.1.31
   1-(5-phosphoribosyl)-5'-AMP + H2O → 1-(5-phospho-D-ribosyl)-5-[(5-phospho-D-ribosylamino)methylideneamino]imidazole-4-carboxamide  (cytoplasm)
   Genes: PAPLA_02913
   Rhea 20049; KEGG R04037; MetaNetX MNXR103154

165. 1-(5-phosphoribosyl)-5-[(5-phosphoribosylamino)methylideneamino)imidazole-4-carboxamide isomerase, EC 5.3.1.16
   1-(5-phospho-D-ribosyl)-5-[(5-phospho-D-ribosylamino)methylideneamino]imidazole-4-carboxamide → 5-[(5-phospho-1-deoxy-D-ribulos-1-ylamino)methylideneamino]-1-(5-phospho-D-ribosyl)imidazole-4-carboxamide  (cytoplasm)
   Genes: PAPLA_03678
   Rhea 15469; KEGG R04640; MetaNetX MNXR103169

166. Imidazole-glycerol-3-phosphate synthase, EC 2.4.2.-, 4.1.3.-
   5-[(5-phospho-1-deoxy-D-ribulos-1-ylamino)methylideneamino]-1-(5-phospho-D-ribosyl)imidazole-4-carboxamide + L-glutamine → AICAR + D-erythro-1-(imidazol-4-yl)glycerol 3-phosphate + H+ + L-glutamate  (cytoplasm)

167. imidazoleglycerol-phosphate dehydratase, EC 4.2.1.19
   D-erythro-1-(imidazol-4-yl)glycerol 3-phosphate → 3-(imidazol-4-yl)-2-oxopropyl dihydrogen phosphate + H2O  (cytoplasm)
   Genes: PAPLA_01850
   Rhea 11040; KEGG R03457; MetaNetX MNXR100813

168. guanine phosphoribosyltransferase, EC 2.4.2.8
   guanine + PRPP → diphosphate + GMP  (cytoplasm)
   Genes: PAPLA_05185
   Rhea 25424; KEGG R01229; MetaNetX MNXR100409

169. hypoxanthine phosphoribosyltransferase (Hypoxanthine), EC 2.4.2.8
   hypoxanthine + PRPP → diphosphate + IMP  (cytoplasm)
   Genes: PAPLA_05185
   Rhea 17973; KEGG R01132; MetaNetX MNXR100752

170. phosphoribosylpyrophosphate amidotransferase, EC 2.4.2.14
   H2O + L-glutamine + PRPP → 5-phosphoribosylamine + diphosphate + L-glutamate  (cytoplasm)
   Genes: PAPLA_00644
   Rhea 14905; KEGG R01072; MetaNetX MNXR100287

171. phosphopentomutase, EC 5.4.2.2, 5.4.2.7
   alpha-D-ribose 1-phosphate(2-) ⇌ ribose-5-phosphate  (cytoplasm)

172. ribulose 5-phosphate 3-epimerase, EC 5.1.3.1
   D-ribulose 5-phosphate ⇌ D-xylulose 5-phosphate  (cytoplasm)
   Rhea 13677; KEGG R01529; MetaNetX MNXR104083

173. acetyl-CoA C-acyltransferase (palmitoyl-CoA), EC 2.3.1.16
   3-oxooctadecanoyl-CoA + CoA → acetyl-CoA + palmitoyl-CoA  (peroxisome)
   Genes: PAPLA_00899 or PAPLA_01492 or PAPLA_01644
   Rhea 35279; MetaNetX MNXR95204

174. malate synthase, EC 2.3.3.9
   acetyl-CoA + glyoxylate + H2O → (S)-malate + CoA + H+  (peroxisome)

175. malate dehydrogenase, peroxisomal, EC 1.1.1.37
   (S)-malate + NAD ⇌ H+ + NADH + oxaloacetate  (peroxisome)
   Genes: PAPLA_04948 or PAPLA_04982
   Rhea 21432; KEGG R00342; MetaNetX MNXR101439

176. aspartate transaminase, EC 2.6.1.1
   2-oxoglutarate + L-aspartate ⇌ L-glutamate + oxaloacetate  (peroxisome)
   Genes: PAPLA_05474 or PAPLA_05606
   Rhea 21824; KEGG R00355; MetaNetX MNXR96079

Subsystem: Biosynthesis of secondary metabolites